Organism: Pseudomonas aeruginosa PAO1
Location: Cytoplasmic Membrane
Specific function: ATPase activity, ATP binding

Gene Ontology:
Function: ATPase activity; ATP binding

Protein: probable ATP-binding component of ABC transporter (PA4862)